Biosynthesis of auriculamide in Herpetosiphon aurantiacus DSM 785

Organism: Herpetosiphon aurantiacus DSM 785 (NCBI taxon 316274)
Biosynthetic class: NRPS, Type I
Locus: CP000875.1, positions 27203-54477
Annotation: completeness unknown, quality questionable.

Compounds
auriculamide: C17H24ClNO4, 341.1394 Da; SMILES CC[C@H](C)[C@H](O)C(=O)N[C@@H](CC1=CC(Cl)=C(O)C=C1)C(=O)CC; database ids npatlas:NPA0620

Genes, in cluster order
Haur_0023 (ABX02675.1; 746 aa, + strand): serine/threonine protein kinase. predicted role: regulatory; domains Pkinase
Haur_0024 (ABX02676.1; 299 aa, + strand): amidohydrolase
Haur_0025 (ABX02677.1; 238 aa, + strand): thioredoxin. predicted role: other
Haur_0026 (ABX02678.1; 75 aa, + strand): MbtH domain protein. predicted role: biosynthetic, additional
Haur_0027 (ABX02679.1; 284 aa, + strand): hypothetical protein
Haur_0028 (ABX02680.1; 822 aa, - strand): ATPase AAA-2 domain protein. predicted role: other
Haur_0029 (ABX02681.1; 334 aa, - strand): heat shock protein DnaJ domain protein
Haur_0030 (ABX02682.1; 153 aa, + strand): conserved hypothetical protein
Haur_0031 (ABX02683.1; 334 aa, + strand): conserved hypothetical protein
Haur_0032 (ABX02684.1; 485 aa, - strand): Catalase. EC 1.11.1.6
Haur_0033 (ABX02685.1; 302 aa, + strand): transcriptional regulator, LysR family. predicted role: regulatory
Haur_0034 (ABX02686.1; 221 aa, + strand): protein of unknown function DUF541
Haur_0035 (ABX02687.1; 138 aa, + strand): putative signal-transduction protein with CBS domains
Haur_0036 (ABX02688.1; 192 aa, + strand): protein of unknown function DUF820
Haur_0037 (ABX02689.1; 611 aa, + strand): pyruvate flavodoxin/ferredoxin oxidoreductase domain protein
Haur_0038 (ABX02690.1; 348 aa, + strand): thiamine pyrophosphate protein domain protein TPP-binding. predicted role: biosynthetic, additional; domains TPP_enzyme_C
Haur_0039 (ABX02691.1; 152 aa, + strand): SNARE associated Golgi protein
Haur_0040 (ABX02692.1; 471 aa, + strand): hypothetical protein
Haur_0041 (ABX02693.1; 197 aa, + strand): Phosphoglycerate mutase. predicted role: biosynthetic, additional
Haur_0042 (ABX02694.1; 366 aa, - strand): glycosyl transferase group 1. predicted role: biosynthetic, additional; domains Glycos_transf_1
Haur_0043 (ABX02695.1; 282 aa, - strand): Glycosyltransferase probably involved in cell wall biogenesis-like. predicted role: biosynthetic, additional; domains Glycos_transf_2

References: PMID 28144348